MNXR96432: C 8 sterol isomerase

Reaction: episterol = fecosterol
Mass and charge balanced.
Compounds:
- episterol (MNXM1370094; chebi:23929), C28H46O, charge 0, SMILES C=C(CC[C@@H](C)[C@H]1CC[C@H]2C3=CC[C@H]4C[C@@H](O)CC[C@]4(C)[C@H]3CC[C@]12C)C(C)C
- fecosterol (MNXM731707; chebi:17038), C28H46O, charge 0, SMILES C=C(CC[C@@H](C)[C@H]1CC[C@H]2C3=C(CC[C@]12C)[C@@]1(C)CC[C@H](O)C[C@@H]1CC3)C(C)C
EC numbers: 5.3.3.5 (cholestenol Delta-isomerase)

The same reaction in each source database:
- BiGG C8STI (C 8 sterol isomerase): Episterol C28H46O = Fecosterol C28H46O
- KEGG R07497: Fecosterol <=> Episterol
- MetaCyc RXN3O-203: fecosterol <=> episterol
- Rhea 33435: fecosterol = episterol
- ModelSEED rxn07328 (R07497; C-8 sterol isomerase): Fecosterol = Episterol
- ModelSEED rxn32938 (C-8 sterol isomerase; rxn949_v): Fecosterol = Episterol
